MNXR146766: Zeaxanthin,NADH:oxygen oxidoreductase

Reaction: all-trans-zeaxanthin + H(+) + O2 + NADPH = all-trans-antheraxanthin + NADP(+) + H2O
Mass and charge balanced.
Compounds:
- all-trans-zeaxanthin (MNXM1364630; chebi:27547), C40H56O2, charge 0, SMILES CC1=C(/C=C/C(C)=C/C=C/C(C)=C/C=C/C=C(C)/C=C/C=C(C)/C=C/C2=C(C)C[C@@H](O)CC2(C)C)C(C)(C)C[C@H](O)C1
- H(+) (MNXM1; mnx:PROTON), H, charge 1, SMILES [H+]
- O2 (MNXM735438; chebi:15379), O2, charge 0, SMILES O=O
- NADPH (MNXM738702; chebi:57783), C21H26N7O17P3, charge -4, SMILES NC(=O)C1=CN([C@@H]2O[C@H](COP(=O)([O-])OP(=O)([O-])OC[C@H]3O[C@@H](N4C=NC5=C4N=CN=C5N)[C@H](OP(=O)([O-])[O-])[C@@H]3O)[C@@H](O)[C@H]2O)C=CC1
- all-trans-antheraxanthin (MNXM586; chebi:27867), C40H56O3, charge 0, SMILES CC1=C(/C=C/C(C)=C/C=C/C(C)=C/C=C/C=C(C)/C=C/C=C(C)/C=C/[C@@]23O[C@]2(C)C[C@@H](O)CC3(C)C)C(C)(C)C[C@H](O)C1
- NADP(+) (MNXM5; chebi:58349), C21H25N7O17P3, charge -3, SMILES NC(=O)C1=CC=C[N+]([C@@H]2O[C@H](COP(=O)([O-])OP(=O)([O-])OC[C@H]3O[C@@H](N4C=NC5=C4N=CN=C5N)[C@H](OP(=O)([O-])[O-])[C@@H]3O)[C@@H](O)[C@H]2O)=C1
- H2O (WATER; mnx:WATER), H2O, charge 0, SMILES [H]O[H]
EC numbers: 1.14.13.90 (Transferred entry: 1.14.15.21)

The same reaction in each source database:
- BiGG ZAXANOR (Zeaxanthin,NADH:oxygen oxidoreductase): H2O H2O + Antheraxanthin + Nicotinamide adenine dinucleotide phosphate = H+ + O2 O2 + Nicotinamide adenine dinucleotide phosphate - reduced + Zeaxanthin
- BiGG ZXANEPOX_h (Zeaxanthin epoxidase (NADPH)): H2O H2O + Nicotinamide adenine dinucleotide phosphate + Antheraxanthin = H+ + Nicotinamide adenine dinucleotide phosphate - reduced + O2 O2 + Zeaxanthin
- ModelSEED rxn04978 (zeaxanthin,NADPH:oxygen oxidoreductase; R07199; Zea-epoxidase; zeaxanthin epoxidase; zeaxanthin,NAD(P)H:oxygen oxidoreductase): NADPH + O2 + H+ + Zeaxanthin = H2O + NADP + Antheraxanthin
- ModelSEED rxn24542 (zeaxanthin,NAD(P)H:oxygen oxidoreductase; RXN-7978.d.metaexp.NADP_NADPH; Zea-epoxidase; zeaxanthin epoxidase; zeaxanthin,NADPH:oxygen oxidoreductase): NADPH + O2 + H+ + Zeaxanthin = H2O + NADP + Antheraxanthin
- ModelSEED rxn38444 (zeaxanthin,NAD(P)H:oxygen oxidoreductase; RXN-7978.e.maizeexp.NADP_NADPH; Zea-epoxidase; zeaxanthin epoxidase; zeaxanthin,NADPH:oxygen oxidoreductase): NADPH + O2 + H+ + Zeaxanthin = H2O + NADP + Antheraxanthin
